Compound: 1-Phenanthrol
KEGG compound C11432
Also called: 1-Hydroxyphenanthrene

[Properties]
Formula: C14H10O
Exact mass: 194.0732
Mol weight: 194.23

[Reactions]
Phenanthrene + Oxygen + NADH + H+ <=> 1-Phenanthrol + H2O + NAD+ (R05655, EC 1.14.13.-)
Phenanthrene-1,2-oxide <=> 1-Phenanthrol (R05656)
1-Phenanthrol + CH3-R <=> 1-Methoxyphenanthrene + R (R05657, EC 2.1.1.-)

[Pathways]
Polycyclic aromatic hydrocarbon degradation (map00624)
Microbial metabolism in diverse environments (map01120)

[Cross-references]
CAS: 2433-56-9
PubChem: 13604
ChEBI: 27528
J-GLOBAL: J130.703G
